Kynuramine
Homo sapiens, Comparative Toxicogenomics Database, MeSH D007735

Kynuramine binds to protein:
- MAOA, MAOB (PMID 29458138)
